L-sorbosone 2,6-lactone (cpd25545) in ModelSEED biochemistry

formula C6H10O6, charge 0, mass 178.0; SMILES O=CC1(O)OCC(O)C(O)C1O; InChIKey YOWZFXGYLFJKGZ-UHFFFAOYSA-N

Synonyms: L-sorbosone pyranose form

MetaCyc CPD-9056

Formed in:
- L-Sorbosone <=> L-sorbosone 2,6-lactone (rxn25141)
- L-sorbosone 2,6-lactone [outside] <=> L-sorbosone 2,6-lactone [inside] (rxn29436)
- H+ [outside] + L-sorbosone 2,6-lactone [outside] <=> H+ [inside] + L-sorbosone 2,6-lactone [inside] (rxn29605)
- H2O [inside] + ATP [inside] + L-sorbosone 2,6-lactone [outside] => ADP [inside] + Phosphate [inside] + H+ [inside] + L-sorbosone 2,6-lactone [inside] (rxn29757)
Consumed in:
- H2O + Acceptor + L-sorbosone 2,6-lactone <=> H+ + L-Sorbosonate + Donor-H2 (rxn25347, EC 1.1.1.-)
- H2O + NAD + L-sorbosone 2,6-lactone <=> NADH + 2 H+ + L-Sorbosonate (rxn60349)